Gene cluster studied by experiment.
Organism: Segatella copri DSM 18205
Genome: NZ_CP102288.1, 24235-42294
Loci: NQ544_00095-NQ544_00145
Evidence: RNA-seq, qRT-PCR, gas chromatography and mass spectrometry, thin layer chromatography
PMID: 39636128

Genes in order:

NQ544_RS00095, 1-2808 (+): transcription factor, HTH_AraC,DBD-SUPERFAMILY + 0036286,DBD-SUPERFAMILY + 0035607
NQ544_RS00100 (dinB), 3220-4338 (-): DNA polymerase IV
NQ544_RS00110, 5143-5580 (+): GH32 C-terminal domain-containing protein
NQ544_RS00115, 5706-7472 (+): ATP-binding protein
NQ544_RS00120, 7478-8971 (+): transcription factor, HTH_AraC,DBD-SUPERFAMILY + 0035607
NQ544_RS00125, 9163-12276 (+): transporter, TC 1.B.14.6.1
NQ544_RS00130, 12308-14044 (+): RagB/SusD family nutrient uptake outer membrane protein
NQ544_RS00135, 14089-15807 (+): CAZyme, GH32
NQ544_RS00140, 15971-17122 (+): transporter, TC 2.A.1.7.17
NQ544_RS00145, 17170-18060 (+): signal transduction protein, PfkB

Together, these records describe Inulin degradation locus of Segatella copri DSM 18205 (PUL0765).